Organism: Homo sapiens

Regulation collected from pathway and interaction resources:
1. AR (Androgen receptor) regulates transcription of [this gene product] [HTRIdb; PMID 20610535]

Intercellular roles and location: intracellular

Target: FIGNL2
Identifier: A6NMB9
Protein name: Fidgetin-like protein 2